# Rb-HDAC1 complex

Organism: Homo sapiens
Source: CORUM
Cell line: C33A cell line
Purification: anti tag coimmunoprecipitation
Reference: PMID 9491888

Subunits (2):
- RB1 (RB transcriptional corepressor 1): Retinoblastoma-associated protein
- HDAC1 (histone deacetylase 1): Histone deacetylase 1

Functions: G1/S transition of mitotic cell cycle; nucleus; DNA topological change; protein deacetylation; negative regulation of DNA-templated transcription; chromosome organization
